Data on one enzyme class from the literature (BRENDA) (part 1 of 2)

Reaction and mechanism:
- dimethylallyl diphosphate + 2 oxidized ferredoxin [iron-sulfur] cluster + H2O = (E)-4-hydroxy-3-methylbut-2-en-1-yl diphosphate + 2 reduced ferredoxin [iron-sulfur] cluster + 2 H+ (reaction mechanism, detailed overview); Escherichia coli [Graewert 2010]
- dimethylallyl diphosphate + 2 oxidized ferredoxin [iron-sulfur] cluster + H2O = (E)-4-hydroxy-3-methylbut-2-en-1-yl diphosphate + 2 reduced ferredoxin [iron-sulfur] cluster + 2 H+ (reaction mechanism, role of protein residues in the IspH mechanism, detailed overview); Aquifex aeolicus [Wang 2010b]
- dimethylallyl diphosphate + 2 oxidized ferredoxin [iron-sulfur] cluster + H2O = (E)-4-hydroxy-3-methylbut-2-en-1-yl diphosphate + 2 reduced ferredoxin [iron-sulfur] cluster + 2 H+ (results show a bioorganometallic mechanism of IspH catalysis. There are two paramagnetic reaction intermediates proposed in this mechanism. The intermediate trapped with IspH E126Q mutants represents the 3-CH2OH-rotated weak pi-complex, intermediate II. Following a formally two-electron reduction and dehydration of the substrate, intermediate II is converted into an eta3-allyl complex with an oxidized HiPIP-like cluster [4Fe-4S]3+, intermediate III, which is observed with wild type IspH); Escherichia coli [Wang 2012]
- isopentenyl diphosphate + 2 oxidized ferredoxin [iron-sulfur] cluster + H2O = (E)-4-hydroxy-3-methylbut-2-en-1-yl diphosphate + 2 reduced ferredoxin [iron-sulfur] cluster + 2 H+ (reaction mechanism); Aquifex aeolicus [Altincicek 2002]
- isopentenyl diphosphate + 2 oxidized ferredoxin [iron-sulfur] cluster + H2O = (E)-4-hydroxy-3-methylbut-2-en-1-yl diphosphate + 2 reduced ferredoxin [iron-sulfur] cluster + 2 H+ (reaction mechanism, detailed overview); Escherichia coli [Graewert 2010]
- isopentenyl diphosphate + 2 oxidized ferredoxin [iron-sulfur] cluster + H2O = (E)-4-hydroxy-3-methylbut-2-en-1-yl diphosphate + 2 reduced ferredoxin [iron-sulfur] cluster + 2 H+ (reaction mechanism, role of protein residues in the IspH mechanism, detailed overview); Aquifex aeolicus [Wang 2010b]

Natural substrates and products:
- production of isopentenyl diphosphate and dimethylallyl diphosphate is key step in controlling the production of plastidial isoprenoid precursors and carotenoid biosynthesis in plant cells; Solanum lycopersicum [Botella-Pavia 2004]
- (E)-4-hydroxy-3-methylbut-2-en-1-yl diphosphate + 2 reduced ferredoxin [iron-sulfur] cluster + 2 H+ -> 3-methylbut-3-en-1-yl diphosphate + 2 oxidized ferredoxin [iron-sulfur] cluster + H2O; Oryza sativa Japonica Group, Botryococcus braunii, Botryococcus braunii Showa [Lee 2022, Uchida 2018]
- (E)-4-hydroxy-3-methylbut-2-en-1-yl diphosphate + 2 reduced ferredoxin [iron-sulfur] cluster + 2 H+ -> dimethylallyl diphosphate + 2 oxidized ferredoxin [iron-sulfur] cluster + H2O; Salvia miltiorrhiza f. alba, Arabidopsis thaliana [Hao 2013, Hsieh 2015a]
- (E)-4-hydroxy-3-methylbut-2-en-1-yl diphosphate + 2 reduced ferredoxin [iron-sulfur] cluster + 2 H+ -> isopentenyl diphosphate + 2 oxidized ferredoxin [iron-sulfur] cluster + H2O; Salvia miltiorrhiza f. alba, Arabidopsis thaliana [Hao 2013, Hsieh 2015a]
- (E)-4-hydroxy-3-methylbut-2-en-1-yl diphosphate + 2 reduced ferredoxin [iron-sulfur] cluster + 2 H+ -> prenyl diphosphate + 2 oxidized ferredoxin [iron-sulfur] cluster + H2O; Oryza sativa Japonica Group, Botryococcus braunii, Botryococcus braunii Showa [Lee 2022, Uchida 2018]
- (E)-4-hydroxy-3-methylbut-2-en-1-yl diphosphate + 2 reduced ferredoxin [iron-sulfur] cluster + 2 H+ <=> dimethylallyl diphosphate + 2 oxidized ferredoxin [iron-sulfur] cluster + H2O; Escherichia coli, Zymomonas mobilis, Aquifex aeolicus [Rohdich 2002, Hintz 2001, Charon 1999, Altincicek 2002, Wolff 2003]
- (E)-4-hydroxy-3-methylbut-2-en-1-yl diphosphate + NAD(P)H + H+ <=> dimethylallyl diphosphate + NAD(P)+ + H2O (HMBPP reductase catalyzes the 2H+/2e- reduction of (E)-4-hydroxy-3-methylbut-2-en-1-yl diphosphate to form an approximately 5:1 mixture of isopentenyl diphosphate and dimethylallyl diphosphate, insights into IspH catalysis and inhibition, involving organometallic species. Residue E126 is essential for catalytic activity. Residue H124 is not a major contributor to substrate binding, but is essential for catalysis, it is involved in delivering H+ to E126 and the bound (E)-4-hydroxy-3-methylbut-2-en-1-yl diphosphate. Residue H42 forms hydrogen bonds to the bound diphosphate ligand. Ligand binding structure spectral analysis and modelling, overview); Aquifex aeolicus [Wang 2010b]
- (E)-4-hydroxy-3-methylbut-2-en-1-yl diphosphate + NAD(P)H + H+ <=> dimethylallyl diphosphate + NAD(P)+ + H2O (formation of a mixture of isopentenyl diphosphate and dimethylallyl diphosphate in a ratio 1:5); Aquifex aeolicus [Wang 2011]
- (E)-4-hydroxy-3-methylbut-2-en-1-yl diphosphate + NAD(P)H + H+ <=> dimethylallyl diphosphate + NAD(P)+ + H2O (in the nonmevalonate pathway, the terminal intermediate, 1-hydroxy-2-methyl-2-butenyl 4-diphosphate, i.e. HMBPP, is reductively converted into a mixture of isopentenyl diphosphate and dimethylallyl diphosphate); Escherichia coli [Graewert 2010]
- (E)-4-hydroxy-3-methylbut-2-en-1-yl diphosphate + NAD(P)H + H+ <=> isopentenyl diphosphate + NAD(P)+ + H2O (HMBPP reductase catalyzes the 2H+/2e- reduction of (E)-4-hydroxy-3-methylbut-2-en-1-yl diphosphate to form an approximately 5:1 mixture of isopentenyl diphosphate and dimethylallyl diphosphate, insights into IspH catalysis and inhibition, involving organometallic species. Residue E126 is essential for catalytic activity. Residue H124 is not a major contributor to substrate binding, but is essential for catalysis, it is involved in delivering H+ to E126 and the bound (E)-4-hydroxy-3-methylbut-2-en-1-yl diphosphate. Residue H42 forms hydrogen bonds to the bound diphosphate ligand. Ligand binding structure spectral analysis and modelling, overview); Aquifex aeolicus [Wang 2010b]
- (E)-4-hydroxy-3-methylbut-2-en-1-yl diphosphate + NAD(P)H + H+ <=> isopentenyl diphosphate + NAD(P)+ + H2O (formation of a mixture of isopentenyl diphosphate and dimethylallyl diphosphate in a ratio 1:5); Aquifex aeolicus [Wang 2011]
- (E)-4-hydroxy-3-methylbut-2-en-1-yl diphosphate + NAD(P)H + H+ <=> isopentenyl diphosphate + NAD(P)+ + H2O (in the nonmevalonate pathway, the terminal intermediate, 1-hydroxy-2-methyl-2-butenyl 4-diphosphate, i.e. HMBPP, is reductively converted into a mixture of isopentenyl diphosphate and dimethylallyl diphosphate); Escherichia coli [Graewert 2010]
- (E)-4-hydroxy-3-methylbut-2-en-1-yl diphosphate + reduced ferredoxin [iron-sulfur] cluster + H+ -> dimethylallyl diphosphate + oxidized ferredoxin [iron-sulfur] cluster + H2O; Tripterygium wilfordii, Artemisia annua, Phaeodactylum tricornutum, Arabidopsis thaliana, Phlegmariurus carinatus [Cheng 2017, Ma 2017, Shin 2015, Hsieh 2015b, Zhang 2016]
- (E)-4-hydroxy-3-methylbut-2-en-1-yl diphosphate + reduced ferredoxin [iron-sulfur] cluster + H+ -> isopentenyl diphosphate + oxidized ferredoxin [iron-sulfur] cluster + H2O; Tripterygium wilfordii, Artemisia annua, Phaeodactylum tricornutum, Arabidopsis thaliana, Phlegmariurus carinatus [Cheng 2017, Ma 2017, Shin 2015, Hsieh 2015b, Zhang 2016]
- isopentenyl diphosphate + NAD(P)+ + H2O <=> (E)-4-hydroxy-3-methylbut-2-en-1-yl diphosphate + NAD(P)H (2-C-methyl-D-erithritol-4-phosphate pathway); Escherichia coli, Zymomonas mobilis, Aquifex aeolicus [Hintz 2001, Charon 1999, Altincicek 2002, Wolff 2003]
- isopentenyl diphosphate + NAD(P)+ + H2O <=> (E)-4-hydroxy-3-methylbut-2-en-1-yl diphosphate + NAD(P)H (biosynthesis of terpenes); Escherichia coli [Rohdich 2002, Hintz 2001]
- isopentenyl diphosphate + NAD(P)+ + H2O <=> (E)-4-hydroxy-3-methylbut-2-en-1-yl diphosphate + NAD(P)H (investigation of biosynthetic coupling and pattern by expression of involved genes from synthetic operon); Escherichia coli [Rohdich 2002]
- isopentenyl diphosphate + NAD(P)+ + H2O <=> (E)-4-hydroxy-3-methylbut-2-en-1-yl diphosphate + NAD(P)H (part of isoprenoid biosynthesis); Aquifex aeolicus, Escherichia coli [Altincicek 2002, Wolff 2003]

Substrates and products:
- active site structure analysis of the IspH protein in complex with the substrate and the reaction products, or with diphosphate, overview. IspH is more stable in its closed conformation with a substrate molecule bound to the cluster, compared to its open conformation in solution; Escherichia coli [Graewert 2010]
- the IspH-catalyzed reaction involves formation of organometallic species, containing Fe-C bonds; Aquifex aeolicus [Wang 2011]
- (E)-4-hydroxy-3-methylbut-2-en-1-yl diphosphate + 2 reduced ferredoxin [iron-sulfur] cluster + 2 H+ -> isopentenyl diphosphate + 2 oxidized ferredoxin [iron-sulfur] cluster + H2O; Nicotiana tabacum, Escherichia coli [Tritsch 2010, Janthawornpong 2013]
- (E)-4-hydroxy-3-methylbut-2-en-1-yl diphosphate + 2 reduced ferredoxin [iron-sulfur] cluster + 2 H+ <=> dimethylallyl diphosphate + 2 oxidized ferredoxin [iron-sulfur] cluster + H2O (product: dimethylallyl diphosphate is convertable into isopentenyl diphosphate and vice versa); Escherichia coli, Zymomonas mobilis [Hintz 2001, Charon 1999]
- (E)-4-hydroxy-3-methylbut-2-en-1-yl diphosphate + 2 reduced ferredoxin [iron-sulfur] cluster + 2 H+ <=> dimethylallyl diphosphate + 2 oxidized ferredoxin [iron-sulfur] cluster + H2O (product: producing a 5:1 mixture of isopentenyl diphosphate and dimethyallyl diphosphate); Aquifex aeolicus [Altincicek 2002]
- (E)-4-hydroxy-3-methylbut-2-en-1-yl diphosphate + 2 reduced ferredoxin [iron-sulfur] cluster + 2 H+ <=> isopentenyl diphosphate + 2 oxidized ferredoxin [iron-sulfur] cluster + H2O; Escherichia coli, Zymomonas mobilis [Rohdich 2002, Hintz 2001, Charon 1999]
- (E)-4-hydroxy-3-methylbut-2-en-1-yl diphosphate + 2 reduced ferredoxin [iron-sulfur] cluster + 2 H+ <=> isopentenyl diphosphate + 2 oxidized ferredoxin [iron-sulfur] cluster + H2O (product: Co2+ and Mn2+ lower the content of isopentenyl diphosphate in the mixture of both products, isopentenyl diphosphate and dimethylallyl diphosphate); Escherichia coli [Wolff 2003]
- (E)-4-hydroxy-3-methylbut-2-en-1-yl diphosphate + 2 reduced ferredoxin [iron-sulfur] cluster + 2 H+ <=> isopentenyl diphosphate + 2 oxidized ferredoxin [iron-sulfur] cluster + H2O (product: producing a 5:1 mixture of isopentenyl diphosphate and dimethyallyl diphosphate); Aquifex aeolicus [Altincicek 2002]
- (E)-4-hydroxy-3-methylbut-2-en-1-yl diphosphate + NAD(P)H + H+ <=> dimethylallyl diphosphate + NAD(P)+ + H2O (HMBPP reductase catalyzes the 2H+/2e- reduction of (E)-4-hydroxy-3-methylbut-2-en-1-yl diphosphate to form an approximately 5:1 mixture of isopentenyl diphosphate and dimethylallyl diphosphate, insights into IspH catalysis and inhibition, involving organometallic species, overview); Aquifex aeolicus [Wang 2010a]
- (E)-4-hydroxy-3-methylbut-2-en-1-yl diphosphate + NAD(P)H + H+ <=> dimethylallyl diphosphate + NAD(P)+ + H2O (formation of a mixture of isopentenyl diphosphate and dimethylallyl diphosphate); Escherichia coli [Graewert 2010]
- (E)-4-hydroxy-3-methylbut-2-en-1-yl diphosphate + NAD(P)H + H+ <=> isopentenyl diphosphate + NAD(P)+ + H2O (HMBPP reductase catalyzes the 2H+/2e- reduction of (E)-4-hydroxy-3-methylbut-2-en-1-yl diphosphate to form an approximately 5:1 mixture of isopentenyl diphosphate and dimethylallyl diphosphate, insights into IspH catalysis and inhibition, involving organometallic species, overview); Aquifex aeolicus [Wang 2010a]
- (E)-4-hydroxy-3-methylbut-2-en-1-yl diphosphate + NAD(P)H + H+ <=> isopentenyl diphosphate + NAD(P)+ + H2O (formation of a mixture of isopentenyl diphosphate and dimethylallyl diphosphate); Escherichia coli [Graewert 2010]
- (E)-4-hydroxy-3-methylbut-2-en-1-yl diphosphate + NADPH -> dimethylallyl diphosphate + isopentenyl diphosphate + NADP+ + H2O; Burkholderia glumae [Kwon 2013]
- 2 (E)-4-hydroxy-3-methylbut-2-en-1-yl diphosphate + 4 reduced ferredoxin [iron-sulfur] cluster + 4 H+ -> dimethylallyl diphosphate + isopentenyl diphosphate + 4 oxidized ferredoxin [iron-sulfur] cluster + 2 H2O (product: mixture of products); Solanum lycopersicum [Botella-Pavia 2004]
- 2 (E)-4-hydroxy-3-methylbut-2-en-1-yl diphosphate + 4 reduced ferredoxin [iron-sulfur] cluster + 4 H+ -> dimethylallyl diphosphate + isopentenyl diphosphate + 4 oxidized ferredoxin [iron-sulfur] cluster + 2 H2O (product: ratio of dimethylallyl diphosphate to isopentenyl diphosphate produced is 1 to 6.3); Escherichia coli [Graewert 2004]

Cofactors:
- enzyme possesses a dioxygen-sensitive [4Fe-4S] cluster as prosthetic group; Escherichia coli [Wolff 2003]
- deazaflavin (requires a reducing system, e.g. flavodoxin/flavodoxin reductase or NADPH or the photoreduced deazaflavin radical); Escherichia coli [Wolff 2003]
- FAD (requires a reducing system, e.g. flavodoxin/flavodoxin reductase or NADPH or the photoreduced deazaflavin radical); Escherichia coli [Wolff 2003]
- Ferredoxin; Salvia miltiorrhiza f. alba, Arabidopsis thaliana, Oryza sativa Japonica Group, Botryococcus braunii [Hao 2013, Hsieh 2015a, Lee 2022, Uchida 2018]
- NAD+; Zymomonas mobilis [Charon 1999]
- NADH; Zymomonas mobilis [Charon 1999]
- NADP+; Zymomonas mobilis, Escherichia coli [Charon 1999, Wolff 2003]
- NADPH; Zymomonas mobilis, Burkholderia glumae [Charon 1999, Kwon 2013]
- NADPH (requires a reducing system, e.g. flavodoxin/flavodoxin reductase or NADPH or the photoreduced deazaflavin radical); Escherichia coli [Wolff 2003]

Metals and ions:
- no addition of divalent kations required; Escherichia coli [Graewert 2004]
- Co2+ (Co2+ and Mn2+, at 0.5 mM, lower the content of isopentenyl diphosphate in the mixture of both products, isopentenyl diphosphate and dimethylallyl diphosphate); Escherichia coli [Wolff 2003]
- Fe2+; Arabidopsis thaliana [Hsieh 2015a]
- Fe2+ (IspH contains a [4Fe-4S] cluster); Aquifex aeolicus, Escherichia coli [Wang 2010a, Graewert 2010]
- Fe2+ (IspH is a 4Fe-4S protein); Aquifex aeolicus [Wang 2011]
- Fe2+ (enzyme possesses a dioxygen-sensitive [4Fe-4S] cluster); Escherichia coli [Wolff 2003]
- Fe2+ (iron content of BgHDR1 is determined as 1.6 Fe atoms per protein); Burkholderia glumae [Kwon 2013]
- Fe2+ (iron content of BgHDR1 is determined as 1.7 Fe atoms per protein); Burkholderia glumae [Kwon 2013]
- Fe2+ (required); Botryococcus braunii [Uchida 2018]
- Iron ((3FE-4S)+ cluster, 2.6 mol of iron per mol of subunit, wild-type, 0.6 mol per mol of subunit, mutant C12S, 0.9 mol per mol of subunit, mutant C92S, 1.4 mol, mutant C197S); Escherichia coli [Graewert 2004]
- Iron-sulfur cluster; Arabidopsis thaliana [Hsieh 2015a]
- Iron-sulfur cluster (the iron-sulfur bridge is involved in catalysis); Salvia miltiorrhiza f. alba [Hao 2013]
- Mn2+ (Co2+ and Mn2+, at 0.5 mM, lower the content of isopentenyl diphosphate in the mixture of both products, isopentenyl diphosphate and dimethylallyl diphosphate); Escherichia coli [Wolff 2003]
- Mn2+ (activates); Escherichia coli [Wolff 2003]

Inhibitors (-):
- alkyne diphosphates are potent IspH inhibitors that form metallacycle complexes. Identification of inhibitors using the metallacycle model; Aquifex aeolicus [Wang 2010b]
- analysis of alkynyl diphosphate inhibitors, inhibition model based on an electrostatic interaction with the active site E126, model for alkyne inhibition involving pi (or pi/sigma) metallacycle complex formation with the unique 4th Fe in the Fe4S4 cluster, computational docking and quantum chemical calculations, overview; Aquifex aeolicus [Wang 2010a]
- pyridine inhibitors of IspH directly bind to the unique fourth Fe in the 4Fe-4S cluster, spectral binding structure analysis and inhibitor design, overview; Aquifex aeolicus [Wang 2011]
- (E)-4-amino-3-methylbut-2-en-1-yl diphosphate; Escherichia coli [Janthawornpong 2013]
- (E)-4-mercapto-3-methyl-but-2-en-1-yl diphosphate; Escherichia coli [Janthawornpong 2013]
- 2-(pyridin-3-yl)ethyl diphosphate (i.e. BPH-1027); Aquifex aeolicus [Wang 2011]
- BPH-1029; Aquifex aeolicus [Wang 2011]
- BPH-293; Aquifex aeolicus [Wang 2011]
- but-3-ynyl diphosphate; Aquifex aeolicus [Wang 2010a]
- Ca2+ (inhibitory); Escherichia coli [Graewert 2004]
- Co2+ (inhibitory); Escherichia coli [Graewert 2004]
- Co2+ (weak inhibition of the enzyme, when FAD is used as reducing cofactor); Escherichia coli [Wolff 2003]
- Fe2+ (inhibitory); Escherichia coli [Graewert 2004]
- Imidazol; Aquifex aeolicus [Wang 2011]
- Mg2+ (inhibitory); Escherichia coli [Graewert 2004]
- Mn2+ (inhibitory); Escherichia coli [Graewert 2004]
- N-methylpyridinium; Aquifex aeolicus [Wang 2011]
- Ni2+ (inhibitory); Escherichia coli [Graewert 2004]
- propargyl alcohol (weak inhibition, binding structure, overview); Aquifex aeolicus [Wang 2010b]
- propargyl diphosphate; Aquifex aeolicus [Wang 2010a]
- propargyl diphosphate (binding structure, overview); Aquifex aeolicus [Wang 2010b]
- pyridin-2-ylmethyl diphosphate (i.e. BPH-1029); Aquifex aeolicus [Wang 2011]
- pyridin-3-ylmethyl diphosphate (i.e. BPH-293); Aquifex aeolicus [Wang 2011]
- pyridin-4-ylmethyl trihydrogen diphosphate (i.e. BPH-1030); Aquifex aeolicus [Wang 2011]
- pyridine-N-oxide; Aquifex aeolicus [Wang 2011]
- Zn2+ (complete inhibition); Escherichia coli [Graewert 2004]

Ki:
- 0.00002 mM for (E)-4-mercapto-3-methyl-but-2-en-1-yl diphosphate (pH 8, 37°C); Escherichia coli [Janthawornpong 2013]
- 0.000054 mM for (E)-4-amino-3-methylbut-2-en-1-yl diphosphate (pH 8, 37°C); Escherichia coli [Janthawornpong 2013]
- 0.97 mM for propargyl diphosphate (pH not specified in the publication, temperature not specified in the publication); Aquifex aeolicus [Wang 2010b]
- 10 mM for propargyl alcohol (above, pH not specified in the publication, temperature not specified in the publication); Aquifex aeolicus [Wang 2010b]

IC50:
- 0.00045 mM for but-3-ynyl diphosphate (pH not specified in the publication, temperature not specified in the publication); Aquifex aeolicus [Wang 2010a]
- 0.0091 mM for 2-(pyridin-3-yl)ethyl diphosphate (pH not specified in the publication, temperature not specified in the publication); Aquifex aeolicus [Wang 2011]
- 0.149 mM for pyridin-4-ylmethyl trihydrogen diphosphate (pH not specified in the publication, temperature not specified in the publication); Aquifex aeolicus [Wang 2011]
- 1.2 mM for pyridin-2-ylmethyl diphosphate (pH not specified in the publication, temperature not specified in the publication); Aquifex aeolicus [Wang 2011]

KM:
- 0.006 mM for (E)-4-hydroxy-3-methylbut-2-en-1-yl diphosphate (pH 8, temperature not specified in the publication); Burkholderia glumae [Kwon 2013]
- 0.0212 mM for (E)-4-hydroxy-3-methylbut-2-en-1-yl diphosphate (pH 8, temperature not specified in the publication); Burkholderia glumae [Kwon 2013]
- 0.03 mM for (E)-4-hydroxy-3-methylbut-2-en-1-yl diphosphate (pH 8.0, 37°C); Escherichia coli [Graewert 2004]
- 0.59 mM for (E)-4-hydroxy-3-methylbut-2-en-1-yl diphosphate (recombinant enzyme, pH 7.5, 60°C); Aquifex aeolicus [Altincicek 2002]

kcat:
- 1.11 s-1 for (E)-4-hydroxy-3-methylbut-2-en-1-yl diphosphate (pH 8, temperature not specified in the publication); Burkholderia glumae [Kwon 2013]
- 3.11 s-1 for (E)-4-hydroxy-3-methylbut-2-en-1-yl diphosphate (pH 8, temperature not specified in the publication); Burkholderia glumae [Kwon 2013]
- 3.7 s-1 for (E)-4-hydroxy-3-methylbut-2-en-1-yl diphosphate (recombinant enzyme, pH 7.5, 60°C); Aquifex aeolicus [Altincicek 2002]

kcat/KM:
- 518.3 mM-1 s-1 for (E)-4-hydroxy-3-methylbut-2-en-1-yl diphosphate (pH 8, temperature not specified in the publication); Burkholderia glumae [Kwon 2013]
- 52.35 mM-1 s-1 for (E)-4-hydroxy-3-methylbut-2-en-1-yl diphosphate (pH 8, temperature not specified in the publication); Burkholderia glumae [Kwon 2013]

Enzyme: EC 1.17.7.4: 4-hydroxy-3-methylbut-2-en-1-yl diphosphate reductase.
Synonyms: (E)-4-hydroxy-3-methylbut-2-enyl diphosphate reductase, 1-hydroxy-2-methyl-2-(E)-butenyl-4-diphosphate reductase, 4-hydroxy-3-methylbut-2-enyl diphosphate reductase, BgHDR1, BgHDR2, chloroplast biogenesis6, Clb6, DsHDR, E-4-hydroxy-3-methyl-but-2-enyl diphosphate reductase, HDR, HMBPP reductase, HsHDR1, HsHDR2, isoprenoid synthesis H, ispH, lysis-tolerant B, LytB, reductase, (E)-4-hydroxy-3-methylbut-2-enyl diphosphate, SrHDR
KEGG pathways: Biosynthesis of secondary metabolites; Terpenoid backbone biosynthesis
MetaCyc pathways: methylerythritol phosphate pathway I; methylerythritol phosphate pathway II
Protein:
- Zymomonas mobilis, Escherichia coli, Arabidopsis thaliana, no activity in Homo sapiens, Stevia rebaudiana, Burkholderia glumae, Babesia bovis, Vitis vinifera, Phaeodactylum tricornutum [Charon 1999, Graewert 2004, Guevara-Garcia 2005, Wang 2010b, Kumar 2013, Wang 2012, Janthawornpong 2013, Kwon 2013, Caballero 2012, Martin 2012, Shin 2015]
- BY-2 cells; Nicotiana tabacum [Tritsch 2010]
- gene ispH or lytB; Aquifex aeolicus [Wang 2010a, Wang 2011]
- gene ispH, enzyme LytB; Escherichia coli [Wolff 2003]
- gene ispH, formerly lytB; Escherichia coli [Graewert 2010]
- gene lytB; Escherichia coli, Aquifex aeolicus [Hintz 2001, Wang 2010b]
- induced in correlation with carotinoid production during fruit ripening and, in recombinant Arabidopsis thaliana, in correlation with deetiolation of seedlings; Solanum lycopersicum [Botella-Pavia 2004]
- A0A088GJ08; Tripterygium wilfordii [Cheng 2017]
- A0A0G3EHB0, A0A0G3EJZ3 (A0A0G3EHB0: plants are sampled in Bawangling Nature Reserve of Hainan province (at the altitude of 1320m, 109°10'E, 19°7'N), gene HsHDR2; A0A0G3EJZ3: plants are sampled in Bawangling Nature Reserve of Hainan province (at the altitude of 1320m, 109°10'E, 19°7'N), gene HsHDR1); Huperzia serrata [Lv 2015]
- A0A1V0C086; Artemisia annua [Ma 2017]
- HDR (A0A2Z5WA18) (B race); Botryococcus braunii, Botryococcus braunii Showa [Uchida 2018]
- HDR (C5H8E3); Dunaliella salina, Dunaliella salina CCAP 19/30 [Ramos 2009]
- HDR (I6TT54); Phlegmariurus carinatus [Zhang 2016]
- HDR (T1RJ09) (gene HDR); Salvia miltiorrhiza f. alba [Hao 2013]
- ispH (O67625) (gene lytB); Aquifex aeolicus [Altincicek 2002]
- ispH (P62623) (gene ispH, formerly lytB); Escherichia coli [Rohdich 2002]
- ISPH (Q6AVG6) (cv. Dongjin and Ilmi); Oryza sativa Japonica Group [Lee 2022]
- ISPH (Q94B35); Arabidopsis thaliana [Hsieh 2015b]
- ISPH (Q94B35) (gene ispH); Arabidopsis thaliana [Hsieh 2015a]
- ISPH (Q94B35) (gene ispH, single-copy gene); Arabidopsis thaliana [Hsieh 2014]
- LytB (Q9BJX6); Plasmodium falciparum [Rekittke 2013]

References:
[Rohdich 2002] Rohdich, F.; Hecht, S.; Gärtner, K.; Adam, P.; Krieger, C.; Amslinger, S.; Arigoni, D.; Bacher, A.; Eisenreich, W. Studies on the nonmevalonate terpene biosynthetic pathway: Metabolic role of IspH (LytB) protein (2002), Proc. Natl. Acad. Sci. USA, 99, 1158-1163.
[Hintz 2001] Hintz, M.; Reichenberg, A.; Altincicek, B.; Bahr, U.; Gschwind, R.M.; Kollas, A.K.; Beck, E.; Wiesner, J.; Eberl, M.; Jomaa, H. Identification of (E)-4-hydroxy-3-methyl-but-2-enyl pyrophosphate as a major activator for human gd T cells in Escherichia coli (2001), FEBS Lett., 509, 317-322.
[Charon 1999] Charon, L.; Pale-Grosdemange, C.; Rohmer, M. On the reduction steps in the mevalonate independent 2-C-methyl-D-erythritol 4-phosphate (MEP) pathway for isoprenoid biosynthesis in the bacterium Zymomonas mobilis (1999), Tetrahedron Lett., 40, 7231-7234.
[Altincicek 2002] Altincicek, B.; Duin, E.C.; Reichenberg, A.; Hedderich, R.; Kollas, A.K.; Hintz, M.; Wagner, S.; Wiesner, J.; Beck, E.; Jomaa, H. LytB protein catalyzes the terminal step of the 2-C-methyl-D-erythritol-4-phosphate pathway of isoprenoid biosynthesis (2002), FEBS Lett., 532, 437-440.
[Wolff 2003] Wolff, M.; Seemann, M.; Tse Sum Bui, B.; Frapart, Y.; Tritsch, D.; Estrabot, A.G.; Rodriguez-Concepcion, M.; Boronat, A.; Marquet, A.; Rohmer, M. Isoprenoid biosynthesis via the methylerythritol phosphate pathway: the (E)-4-hydroxy-3-methylbut-2-enyl diphosphate reductase (LytB/IspH) from Escherichia coli is a [4Fe-4S] protein (2003), FEBS Lett., 541, 115-120.
[Graewert 2004] Graewert, T.; Kaiser, J.; Zepeck, F.; Laupitz, R.; Hecht, S.; Amslinger, S.; Schramek, N.; Schleicher, E.; Weber, S.; Haslbeck, M.; Buchner, J.; Rieder, C.; Arigoni, D.; Bacher, A.; Eisenreich, W.; Rohdich, F. IspH protein of Escherichia coli: studies on iron-sulfur cluster implementation and catalysis (2004), J. Am. Chem. Soc., 126, 12847-12855.
[Botella-Pavia 2004] Botella-Pavia, P.; Besumbes, O.; Phillips, M.A.; Carretero-Paulet, L.; Boronat, A.; Rodriguez-Concepcion, M. Regulation of carotenoid biosynthesis in plants: Evidence for a key role of hydroxymethylbutenyl diphosphate reductase in controlling the supply of plastidial isoprenoid precursors (2004), Plant J., 40, 188-199.
[Guevara-Garcia 2005] Guevara-Garcia, A.; San Roman, C.; Arroyo, A.; Cortes, M.E.; De la Luz Gutierrez-Nava, M.; Leon, P. Characterization of the Arabidopsis clb6 mutant illustrates the importance of posttranscriptional regulation of the methyl-D-erythritol 4-phosphate pathway (2005), Plant Cell, 17, 628-643.
[Tritsch 2010] Tritsch, D.; Hemmerlin, A.; Bach, T.J.; Rohmer, M. Plant isoprenoid biosynthesis via the MEP pathway: In vivo IPP/DMAPP ratio produced by (E)-4-hydroxy-3-methylbut-2-enyl diphosphate reductase in tobacco BY-2 cell cultures (2010), FEBS Lett., 584, 129-134.
[Ramos 2009] Ramos, A.A.; Marques, A.R.; Rodrigues, M.; Henriques, N.; Baumgartner, A.; Castilho, R.; Brenig, B.; Varela, J.C. Molecular and functional characterization of a cDNA encoding 4-hydroxy-3-methylbut-2-enyl diphosphate reductase from Dunaliella salina (2009), J. Plant Physiol., 166, 968-977.
[Wang 2010a] Wang, K.; Wang, W.; No, J.H.; Zhang, Y.; Zhang, Y.; Oldfield, E. Inhibition of the Fe(4)S(4)-cluster-containing protein IspH (LytB): electron paramagnetic resonance, metallacycles, and mechanisms (2010), J. Am. Chem. Soc., 132, 6719-6727.
[Wang 2011] Wang, W.; Li, J.; Wang, K.; Smirnova, T.I.; Oldfield, E. Pyridine inhibitor binding to the 4Fe-4S protein A. aeolicus IspH (LytB): a HYSCORE Investigation (2011), J. Am. Chem. Soc., 133, 6525-6528.
[Graewert 2010] Graewert, T.; Span, I.; Eisenreich, W.; Rohdich, F.; Eppinger, J.; Bacher, A.; Groll, M. Probing the reaction mechanism of IspH protein by x-ray structure analysis (2010), Proc. Natl. Acad. Sci. USA, 107, 1077-1081.
[Wang 2010b] Wang, W.; Wang, K.; Liu, Y.; No, J.; Li, J.; Nilges, M.; Oldfield, E. Bioorganometallic mechanism of action, and inhibition, of IspH (2010), Proc. Natl. Acad. Sci. USA, 107, 4522-4527.
[Rekittke 2013] Rekittke, I.; Olkhova, E.; Wiesner, J.; Demmer, U.; Warkentin, E.; Jomaa, H.; Ermler, U. Structure of the (E)-4-hydroxy-3-methyl-but-2-enyl-diphosphate reductase from Plasmodium falciparum (2013), FEBS Lett., 587, 3968-3972.
[Kumar 2013] Kumar, H.; Kumar, S. A functional (E)-4-hydroxy-3-methylbut-2-enyl diphosphate reductase exhibits diurnal regulation of expression in Stevia rebaudiana (Bertoni) (2013), Gene, 527, 332-338.
[Wang 2012] Wang, W.; Wang, K.; Span, I.; Jauch, J.; Bacher, A.; Groll, M.; Oldfield, E. Are free radicals involved in IspH catalysis? An EPR and crystallographic investigation (2012), J. Am. Chem. Soc., 134, 11225-11234.
[Janthawornpong 2013] Janthawornpong, K.; Krasutsky, S.; Chaignon, P.; Rohmer, M.; Poulter, C.D.; Seemann, M. Inhibition of IspH, a [4Fe-4S]2+ enzyme involved in the biosynthesis of isoprenoids via the methylerythritol phosphate pathway (2013), J. Am. Chem. Soc., 135, 1816-1822.
[Kwon 2013] Kwon, M.; Shin, B.; Lee, J.; Han, J.; Kim, S. Characterization of Burkholderia glumae BGR1 4-hydroxy-3-methylbut-2-enyl diphosphate reductase (HDR), the terminal enzyme in 2-C-methyl-d-erythritol 4-phosphate (MEP) pathway (2013), J. Korean Soc. Appl. Biol. Chem., 56, 35-40.
[Caballero 2012] Caballero, M.C.; Pedroni, M.J.; Palmer, G.H.; Suarez, C.E.; Davitt, C.; Lau, A.O. Characterization of acyl carrier protein and LytB in Babesia bovis apicoplast (2012), Mol. Biochem. Parasitol., 181, 125-133.
[Martin 2012] Martin, D.M.; Chiang, A.; Lund, S.T.; Bohlmann, J. Biosynthesis of wine aroma: transcript profiles of hydroxymethylbutenyl diphosphate reductase, geranyl diphosphate synthase, and linalool/nerolidol synthase parallel monoterpenol glycoside accumulation in Gewuerztraminer grapes (2012), Planta, 236, 919-929.
[Lv 2015] Lv, H.; Zhang, X.; Liao, B.; Liu, W.; He, L.; Song, J.; Sun, C.; Luo, H.; Chen, S. Cloning and analysis of 1-hydroxy-2-methyl-2-(E)-butenyl-4-diphosphate reductase genes HsHDR1 and HsHDR2 in Huperzia serrate (2015), Acta Pharm. Sin. B, 5, 583-589.
[Hao 2013] Hao, G.; Shi, R.; Tao, R.; Fang, Q.; Jiang, X.; Ji, H.; Feng, L.; Huang, L. Cloning, molecular characterization and functional analysis of 1-hydroxy-2-methyl-2-(E)-butenyl-4-diphosphate reductase (HDR) gene for diterpenoid tanshinone biosynthesis in Salvia miltiorrhiza Bge. f. alba (2013), Plant Physiol. Biochem., 70, 21-32.
[Hsieh 2014] Hsieh, W.Y.; Sung, T.Y.; Wang, H.T.; Hsieh, M.H. Functional evidence for the critical amino-terminal conserved domain and key amino acids of Arabidopsis 4-hydroxy-3-methylbut-2-enyl diphosphate reductase (2014), Plant Physiol., 166, 57-69.
[Hsieh 2015a] Hsieh, W.Y.; Hsieh, M.H. The amino-terminal conserved domain of 4-hydroxy-3-methylbut-2-enyl diphosphate reductase is critical for its function in oxygen-evolving photosynthetic organisms (2015), Plant Signal. Behav., 10, e988072.
[Cheng 2017] Cheng, Q.; Tong, Y.; Wang, Z.; Su, P.; Gao, W.; Huang, L. Molecular cloning and functional identification of a cDNA encoding 4-hydroxy-3-methylbut-2-enyl diphosphate reductase from Tripterygium wilfordii (2017), Acta Pharm. Sin. B, 7, 208-214 .
[Ma 2017] Ma, D.; Li, G.; Zhu, Y.; Xie, D. Overexpression and suppression of Artemisia annua 4-hydroxy-3-methylbut-2-enyl diphosphate reductase 1 gene (AaHDR1) differentially regulate artemisinin and terpenoid biosynthesis (2017), Front. Plant Sci., 8, doi: 10.3389/fpls.2017.00077 .
[Shin 2015] Shin, B.; Jung, Y.; Kim, S.; Pan, C. Transformation of the diatom Phaeodactylum tricornutum with its endogenous (E)-4-hydroxy-3-methylbut-2-enyl diphosphate reductase gene (2015), J. Appl. Biol. Chem., 58, 273-279 .
[Hsieh 2015b] Hsieh, W.; Hsieh, M. The amino-terminal conserved domain of 4-hydroxy-3-methylbut-2-enyl diphosphate reductase is critical for its function in oxygen-evolving photosynthetic organisms (2015), Plant Signal. Behav., 10, e988072 .
[Zhang 2016] Zhang, Z.; Lv, H.; Guo, X.; He, L.; Song, J.; Sun, C.; Luo, H. Cloning and bioinformatics analysis of 1-hydroxy-2-methyl-2-(E)-butenyl 4-diphosphate reductase (PcHDR1) gene in Phlegmarirus carinatus (2016), Zhongguo Zhong Yao Za Zhi, 41, 4169-4174 .
[Lee 2022] Lee, Y.J.; Kim, J.K.; Baek, S.A.; Yu, J.S.; You, M.K.; Ha, S.H. Differential regulation of an OsIspH1, the functional 4-hydroxy-3-methylbut-2-enyl diphosphate reductase, for photosynthetic pigment biosynthesis in rice leaves and seeds (2022), Front. Plant Sci., 13, 861036.
[Uchida 2018] Uchida, H.; Sumimoto, K.; Oki, T.; Nishii, I.; Mizohata, E.; Matsunaga, S.; Okada, S. Isolation and characterization of 4-hydroxy-3-methylbut-2-enyl diphosphate reductase gene from Botryococcus braunii, race B (2018), J. Plant Res., 131, 839-848.